Organism: Homo sapiens

Regulation collected from pathway and interaction resources:
DLG4 (MAGUK scaffold protein DLG4) activates [this gene product] [SIGNOR; PMID 21068316]
AR (Androgen receptor) regulates transcription of [this gene product] [HTRIdb; PMID 20610535]

Intercellular roles and location: intracellular, transmembrane

Target: TANC2
Identifier: Q9HCD6
Protein name: Protein TANC2